# ZNF230
Organism: Homo sapiens
Identifier: Q9UIE0
Protein name: Zinc finger protein 230

Regulation collected from pathway and interaction resources:
- STAT1 (Signal transducer and activator of transcription 1-alpha/beta) induces transcription of ZNF230 [DoRothEA-A, HOCOMOCO, KEGG, PAZAR, DoRothEA confidence A; PMID 19122651]

Intercellular roles and location: intracellular